PS/PtdIns4P exchange by OSBPL9/OSBPL11 in the ER-trans Gogi membrane contact site (Human)
GO-CAM causal activity model. Organism: Homo sapiens.
Gene products: OSBPL11, OSBPL9, VAPA

Activities:
1. protein-membrane adaptor activity, enabled by VAPA [PMID 39106189]
   occurs in: endoplasmic reticulum-trans-Golgi network membrane contact site [PMID 39106189]
   part of: phospholipid transfer to membrane [PMID 39106189]
   directly positively regulates (+) step 2 (intermembrane lipid transporter complex phosphatidylserine-phosphatidylinositol-4-phosphate exchange activity) [PMID 39106189]

2. phosphatidylserine-phosphatidylinositol-4-phosphate exchange activity, enabled by intermembrane lipid transporter complex (made of OSBPL11, OSBPL9) [PMID 39106189]
   1-phosphatidyl-1D-myo-inositol 4-phosphate(3-) (located in Golgi trans cisterna membrane) + 3-sn-phosphatidyl-L-serine(1-) (located in endoplasmic reticulum membrane) => 1-phosphatidyl-1D-myo-inositol 4-phosphate(3-) (located in endoplasmic reticulum membrane) + 3-sn-phosphatidyl-L-serine(1-) (located in Golgi trans cisterna membrane) [PMID 39106189]
   occurs in: endoplasmic reticulum-trans-Golgi network membrane contact site [PMID 39106189]
   part of: phospholipid transfer to membrane [PMID 39106189]